crip2 (ZFIN:ZDB-GENE-040426-2889)
Organism: Danio rerio
Type: Gene Ontology causal activity model

Annotated activities:
- crip2 acts causally upstream of or within heart development [mutant phenotype: PMID 24823359]
- crip2 acts causally upstream of or within heart contraction [mutant phenotype: PMID 28138039]